Phosphatidylethanolamine biosynthesis in Bacillus anthracis (strain CDC 684 / NRRL 3495)

Class: Phospholipid metabolism

Sub-pathway: phosphatidylethanolamine from CDP-diacylglycerol
Step 2 of 2: Phosphatidylserine decarboxylase proenzyme, gene psd (BAMEG_4601), UniProt C3L5U2, EC 4.1.1.65
  a 1,2-diacyl-sn-glycero-3-phospho-L-serine + H(+) = a 1,2-diacyl-sn-glycero-3-phosphoethanolamine + CO2 [RHEA:20828]
  Cofactors: pyruvate
  Location: Cell membrane; Peripheral membrane protein
  Evidence for the pathway: by sequence model
